MNXR149315: reaction in the MetaNetX namespace

Reaction: 2 dimethylarsinous acid (MNXM17303) + O2 (MNXM735438) = 2 H(+) (MNXM1) + 2 dimethylarsinate (MNXM3979)
Mass and charge balanced.

The same reaction in each source database:
- MetaCyc 2.1.1.138-RXN: 2 dimethylarsinous acid + dioxygen => 2 cacodylate + 2 H+
